EC 3.6.5.6: tubulin GTPase

Class: Hydrolases (EC 3.-.-.-) > Acting on acid anhydrides (EC 3.6.-.-) > Acting on GTP; involved in cellular and subcellular movement (EC 3.6.5.-)
Reaction catalysed:
- GTP + H2O = GDP + phosphate + H(+)
Rhea reactions: GTP + H2O = GDP + phosphate + H(+) (RHEA:19669)
Comments:
- An intrinsic activity of alpha-tubulin involved in tubulin folding, division plane formation in prokaryotic cells and others.
- Formerly EC 3.6.1.51.
